# Cytoplasm of spermatocytes
Organism: Homo sapiens
Source: UniProt tissue, tissue

Members (2):
- BOLL, SPMIP5